Digalactosyldiacylglycerol (1-(9Z,12Z,15Z)-octadecatrienoyl,2-(4Z,7Z,10Z)-hexadecatrienoyl, 18:3(9Z,12Z,15Z)/16:3(4Z,7Z,10Z)) (cpd30248) in ModelSEED biochemistry

Formed in:
- 4 NADPH + O2 + Oxidizedferredoxin + Digalactosyldiacylglycerol (1-(9Z,12Z,15Z)-octadecatrienoyl,2-(7Z,10Z)-hexadecadienoyl, 18:3(9Z,12Z,15Z)/16:2(7Z,10Z)) <=> 2 H2O + 4 NADP + Reducedferredoxin + Digalactosyldiacylglycerol (1-(9Z,12Z,15Z)-octadecatrienoyl,2-(4Z,7Z,10Z)-hexadecatrienoyl, 18:3(9Z,12Z,15Z)/16:3(4Z,7Z,10Z)) (rxn34894)
- 4 NADPH + O2 + Oxidizedferredoxin + Digalactosyldiacylglycerol (1-(9Z,12Z)-octadecadienoyl,2-(4Z,7Z,10Z)-hexadecatrienoyl, 18:2(9Z,12Z)/16:3(4Z,7Z,10Z)) <=> 2 H2O + 4 NADP + Reducedferredoxin + Digalactosyldiacylglycerol (1-(9Z,12Z,15Z)-octadecatrienoyl,2-(4Z,7Z,10Z)-hexadecatrienoyl, 18:3(9Z,12Z,15Z)/16:3(4Z,7Z,10Z)) (rxn34920)
Consumed in:
- 4 NADPH + O2 + Oxidizedferredoxin + Digalactosyldiacylglycerol (1-(9Z,12Z,15Z)-octadecatrienoyl,2-(4Z,7Z,10Z)-hexadecatrienoyl, 18:3(9Z,12Z,15Z)/16:3(4Z,7Z,10Z)) <=> 2 H2O + 4 NADP + Reducedferredoxin + Digalactosyldiacylglycerol (1-(9Z,12Z,15Z)-octadecatrienoyl,2-(4Z,7Z,10Z,13Z)-hexadecatetraenoyl, 18:3(9Z,12Z,15Z)/16:4(4Z,7Z,10Z,13Z)) (rxn34895)
- H2O + Digalactosyldiacylglycerol (1-(9Z,12Z,15Z)-octadecatrienoyl,2-(4Z,7Z,10Z)-hexadecatrienoyl, 18:3(9Z,12Z,15Z)/16:3(4Z,7Z,10Z)) <=> Galactose + Monogalactosyldiacylglycerol (1-(9Z,12Z,15Z)-octadecatrienoyl,2-(4Z,7Z,10Z)-hexadecatrienoyl, 18:3(9Z,12Z,15Z)/16:3(4Z,7Z,10Z)) (rxn34911)